diphenyl phosphite
Gallus gallus, Comparative Toxicogenomics Database, MeSH C507805

Interactions in context:
- diphenyl phosphite binds to and results in increased activity of ESR1 protein (PMID 33049310)
